Disease: Cenani-Lenz syndactyly syndrome
KEGG disease H00853
Category: Congenital malformation

Cenani-Lenz syndactyly syndrome (CLSS) is an autosomal-recessive congenital malformation syndrome characterized by syndactyly and/or oligodactyly and kidney anomalies. The cause of CLSS is LRP4, a low-density lipoprotein receptor that modulates Wnt signaling.

[Genes]
* LRP4 (LDL receptor related protein 4)

[Networks]
* WNT signaling (nt06505)

[Classification]
* Human diseases in ICD-11 classification > 20 Developmental anomalies > Multiple developmental anomalies or syndromes > LD26  Syndromes with limb anomalies as a major feature
* Pathway-based classification of diseases > Signal transduction > nt06505  WNT signaling

[Cross-references]
* ICD-11: LD26.2
* MeSH: C538150
* OMIM: 212780

[References]
* Li Y et al. LRP4 mutations alter Wnt/beta-catenin signaling and cause limb and kidney malformations in Cenani-Lenz syndrome. Am J Hum Genet 86:696-706 (2010) doi:10.1016/j.ajhg.2010.03.004
* Karner CM et al. Lrp4 regulates initiation of ureteric budding and is crucial for kidney formation--a mouse model for Cenani-Lenz syndrome. PLoS One 5:e10418 (2010) doi:10.1371/journal.pone.0010418
